MNXR203368: reaction in the MetaNetX namespace

Reaction: 2 Fe(II)-[cytochrome b5] (MNXM1090125) + O2 (MNXM735438) + an N-acyl-15-methylhexadecasphinganine (MNXM97031) = 2 Fe(III)-[cytochrome b5] (MNXM1090126) + an N-acyl-15-methylhexadecasphing-4-enine (MNXM97012) + 2 H2O (WATER)
Not balanced or not checked.

The same reaction in each source database:
- Rhea 81479: an N-acyl-15-methylhexadecasphinganine + 2 Fe(II)-[cytochrome b5] + O2 + 2 H(+) = an N-acyl-15-methylhexadecasphing-4-enine + 2 Fe(III)-[cytochrome b5] + 2 H2O
